# PITPNC1
Type: protein
Organism: Homo sapiens
Identifier: Q9UKF7
Protein name: Cytoplasmic phosphatidylinositol transfer protein 1

Curated causal relations that act on it:
PRKCA (Protein kinase C alpha type) up-regulates the activity of PITPNC1 by phosphorylation at Ser274 (SVRSAPSsAPSTPLS), Ser299 (KDRPRKKsAPETLTL).
  Evidence (PMID 21728994; Chlorocebus aethiops, COS-7 cell; done): Only BIM-I caused a reduction in 14-3-3 binding (Figure 3B), suggesting that PKC could be responsible for one or both of the serine phosphorylations, pSer274 and pSer299.